Type: small molecule
Organism: Homo sapiens

Targets:
1. [this small molecule] up-regulates the activity of TACR3 by chemical activation. PMID 31160049

Regulator: Neurokinin B
Identifier: CHEBI:80312